Insulin receptor signaling pathway 2 (Mouse)
GO-CAM causal activity model. Organism: Mus musculus.
Sourced from: R-HSA-74751 and R-HSA-74752

Steps, upstream to downstream:
1. receptor ligand activity, enabled by Ins1 [sequence orthology: PMID 29512653]
   part of: insulin receptor signaling pathway [PMID 29512653]
   directly positively regulates (+) step 3 (Insr insulin receptor activity) [sequence orthology: PMID 29512653]

2. receptor ligand activity, enabled by Ins2 [sequence orthology: PMID 29512653]
   part of: insulin receptor signaling pathway [PMID 29512653]
   directly positively regulates (+) step 3 (Insr insulin receptor activity) [sequence orthology: PMID 29512653]

3. insulin receptor activity, enabled by Insr [direct assay: PMID 23886629]
   part of: insulin receptor signaling pathway [PMID 23886629]
   directly positively regulates (+) step 4 (Insr protein tyrosine kinase activity) [direct assay: PMID 8448209]

4. protein tyrosine kinase activity, enabled by Insr [direct assay, genetic interaction: PMID 8448209, PMID 9038347]
   part of: insulin receptor signaling pathway [PMID 8448209, PMID 9038347]
   directly positively regulates (+) step 6 (Irs1 protein-macromolecule adaptor activity) [direct assay: PMID 8448209]; step 5 (Irs2 protein-macromolecule adaptor activity) [direct assay: PMID 7526222]

5. protein-macromolecule adaptor activity, enabled by Irs2 [direct assay: PMID 7534300, PMID 8649419]
   part of: insulin receptor signaling pathway [PMID 7534300, PMID 8649419]
   directly positively regulates (+) step 7 (Pik3r1 kinase activator activity) [direct assay: PMID 9399964]

6. protein-macromolecule adaptor activity, enabled by Irs1 [direct assay, genetic interaction: PMID 7542745, PMID 9038347, PMID 9399964]
   part of: insulin receptor signaling pathway [PMID 33839150, PMID 7526222, PMID 7542745, PMID 8649419, PMID 9038347]
   directly positively regulates (+) step 7 (Pik3r1 kinase activator activity) [direct assay: PMID 7542745, PMID 9399964]

7. kinase activator activity, enabled by Pik3r1 [direct assay: PMID 7534300, PMID 7542745]
   part of: insulin receptor signaling pathway [PMID 7534300, PMID 7542745]
   directly positively regulates (+) step 8 (Pik3ca 1-phosphatidylinositol-3-kinase activity) [direct assay: PMID 7526222]

8. 1-phosphatidylinositol-3-kinase activity, enabled by Pik3ca [mutant phenotype: PMID 20197055]
   part of: insulin receptor signaling pathway [PMID 20197055]
   directly positively regulates (+) step 9 (Pdpk1 3-phosphoinositide-dependent protein kinase activity) [mutant phenotype: PMID 18347057, PMID 20197055]

9. 3-phosphoinositide-dependent protein kinase activity, enabled by Pdpk1 [direct assay, mutant phenotype: PMID 18347057, PMID 19047061]
   part of: insulin receptor signaling pathway [PMID 18347057, PMID 19047061]
   directly positively regulates (+) step 10 (Akt1 kinase activity) [direct assay: PMID 19047061]

10. kinase activity, enabled by Akt1 [direct assay: PMID 23886629]
   part of: insulin receptor signaling pathway [PMID 20889126]

Gene products: Akt1, Ins1, Ins2, Insr, Irs1, Irs2, Pdpk1, Pik3ca, Pik3r1